mancozeb
Drosophila melanogaster, Comparative Toxicogenomics Database, MeSH C013099

Mancozeb results in increased expression of mRNA:
- Cat, cnc, Hsp83 (PMID 30116484)

Mancozeb results in increased expression of protein:
- Cat (PMID 30116484)

Effects on cell and tissue processes:
- mancozeb results in decreased cell redox homeostasis, in Tissues (PMID 30116484)
- [mancozeb results in decreased cell redox homeostasis] which results in decreased abundance of Sulfhydryl Compounds, in Tissues (PMID 30116484)
- mancozeb results in increased glutathione metabolic process, in Tissues (PMID 30116484)
- [mancozeb results in increased glutathione metabolic process] which results in decreased abundance of Glutathione, in Tissues (PMID 30116484)
- [mancozeb results in increased positive regulation of transferase activity] which results in increased glutathione transferase activity, in Tissues (PMID 30116484)
- mancozeb results in increased lipid oxidation, in Tissues (PMID 30116484)
- [mancozeb results in increased lipid oxidation] which results in increased abundance of Malondialdehyde, in Tissues (PMID 30116484)
- mancozeb results in decreased manganese ion homeostasis, in Tissues (PMID 30116484)
- [mancozeb results in decreased manganese ion homeostasis] which results in increased abundance of Manganese, in Tissues (PMID 30116484)
- mancozeb results in decreased negative gravitaxis (PMID 30116484)
- mancozeb results in increased negative regulation of cellular metabolic process, in Tissues (PMID 30116484)
- mancozeb results in increased negative regulation of locomotion (PMID 30116484)
- mancozeb results in increased negative regulation of superoxide dismutase activity, in Tissues (PMID 30116484)
- mancozeb results in increased nitric oxide metabolic process, in Tissues (PMID 30116484)
- [mancozeb results in increased nitric oxide metabolic process] which results in decreased abundance of Nitrites, in Tissues (PMID 30116484)
- mancozeb results in increased positive regulation of reactive oxygen species biosynthetic process, in Tissues (PMID 30116484)
- mancozeb results in increased positive regulation of transferase activity, in Tissues (PMID 30116484)
